MALT1-AS1 (Homo sapiens): relations recorded in Comparative Toxicogenomics Database

MALT1-AS1 is affected by cadmium atom [PMID 35301059].